# ankyrin repeat and MYND domain-containing protein 2
KEGG ortholog K24633
Symbol: ANKMY2, ZMYND20, DAF25

## Functional classification
  KEGG Orthology (KO) > Brite Hierarchies > Protein families: signaling and cellular processes > Domain-containing proteins not elsewhere classified
  Domain-containing proteins not elsewhere classified > Zinc finger domain-containing proteins > MYND-type zinc finger domain-containing proteins

## Genes in model organisms
  Homo sapiens (human): ANKMY2
  Mus musculus (house mouse): Ankmy2
  Drosophila melanogaster (fruit fly): CG8003
  Caenorhabditis elegans (nematode): daf-25
  Rattus norvegicus (rat): Ankmy2
  Danio rerio (zebrafish): ankmy2a

## References
  Jensen VL et al. Localization of a guanylyl cyclase to chemosensory cilia requires the novel ciliary MYND domain protein DAF-25. PLoS Genet 6:e1001199 (2010) doi:10.1371/journal.pgen.1001199
